# beta-Keto-L-tyrosyl-[pcp] <=> 2-Hydroxy-beta-keto-L-tyrosyl-[pcp]
KEGG reaction R06764

Equation:
beta-Keto-L-tyrosyl-[pcp] <=> 2-Hydroxy-beta-keto-L-tyrosyl-[pcp]

Compounds:
  beta-Keto-L-tyrosyl-[pcp] (C12463, C9H8NO3SR)
  2-Hydroxy-beta-keto-L-tyrosyl-[pcp] (C12467, C9H8NO4SR)

Substrate-product pairs:
  beta-Keto-L-tyrosyl-[pcp] / 2-Hydroxy-beta-keto-L-tyrosyl-[pcp] (RC00046)

Pathways:
  Novobiocin biosynthesis (map00401)
  Metabolic pathways (map01100)
  Biosynthesis of secondary metabolites (map01110)

Comment:
  2-hydroxylation
